iSDY_1059: Transport Inner Membrane
Organism: Shigella dysenteriae Sd197
7 reactions and 3 genes.

reaction | equation | compartment | EC | gene rule | PMID
Tartrate facilitated transport periplasm | L-tartrate [periplasm] <-> L-tartrate [cytosol] | several | - | - | -
L cystine uptake via ABC system periplasm | ATP [cytosol] + L Cystine [periplasm] + H2O [cytosol] -> ADP [cytosol] + L Cystine [cytosol] + H+ [cytosol] + Phosphate [cytosol] | several | 3.6.3.21 | - | -
Aminoimidazole riboside facilitated transport periplasm | Aminoimidazole-riboside [periplasm] <-> Aminoimidazole-riboside [cytosol] | several | - | - | -
Salmochelin S4 transport via ABC system periplasm | ATP [cytosol] + H2O [cytosol] + Salmochelin-S4 [cytosol] -> ADP [cytosol] + H+ [cytosol] + Phosphate [cytosol] + Salmochelin-S4 [periplasm] | several | - | iroC [SDY_1025] | -
Oxaloacetate transport via proton symport 2 H  periplasm | 2 H+ [periplasm] + Oxaloacetate [periplasm] -> 2 H+ [cytosol] + Oxaloacetate [cytosol] | several | - | dctA [SDY_4548] | -
Enterochelin transport2 via ABC system periplasm | ATP [cytosol] + Enterochelin [cytosol] + H2O [cytosol] -> ADP [cytosol] + Enterochelin [periplasm] + H+ [cytosol] + Phosphate [cytosol] | several | - | iroC [SDY_1025] | -
4 hydroxyphenylacetate transport in via proton symport periplasm | 4-Hydroxyphenylacetate [periplasm] + H+ [periplasm] -> 4-Hydroxyphenylacetate [cytosol] + H+ [cytosol] | several | - | garP | -

Genes: iroC, dctA, garP